SynGO synapse annotation of Pls3
Organism: Mus musculus
Type: Gene Ontology causal activity model
Rationale: This works utilizes the transgenic expression of human plastin 3 on a genetic background that is knock out for the SMN protein. The SMN is responsible for spinal muscular atrophy which sees early death and an associated disruption in the organization of the neuromuscular junction. This disrupts the size of the presynaptic terminal vesicle cluster and active zone (Figures 9A-H); leads to a EM quantified disruption of docked vesicles (10 A and B); and in transmitter release based on quantal content and ready releasable pool size (11A-C). All of these synaptic disruptions a rescued by the expression of recombinant expressed human plastin). These disruption in synaptic parameters are all rescued by the plastin 3 overexpression to supporting a significance for synaptic function.. Experimental description: Fig.9: "PLS3V5 effects on presynaptic vesicle content, AZ number and F-actin caging of mixed50 SMA mice." Fig.10: "Electron micrographs of NMJs showing restored docked or fused SVs in PLS3V5 mixed50 SMA mice."

Annotated activities:
1. structural constituent of presynaptic actin cytoskeleton, enabled by Pls3 [PMID 23263861]
   occurs in: neuromuscular junction [PMID 23263861]

Gene products: Pls3